EC 2.4.1.11: glycogen(starch) synthase (BRENDA) (part 1 of 5)
Synonyms: Cg-GYS, GBSS, glucosyltransferase, uridine diphosphoglucose-glycogen, glycogen synthase, glycogen synthase 2, glycogen synthase-2, glycogen synthetase (starch), granule-bound starch synthase, GSN, GSY2p, Gys-2, GYS1, GYS2, Gys2p, UDP-glucose-glycogen glucosyltransferase, UDP-glycogen synthase, UDPG-glycogen synthetase, UDPG-glycogen transglucosylase, uridine diphosphoglucose-glycogen glucosyltransferase
BRENDA pathways: glycogen biosynthesis; glycogen metabolism
KEGG pathways: Biosynthesis of secondary metabolites; Starch and sucrose metabolism
MetaCyc pathways: glycogen biosynthesis I (from ADP-D-Glucose); glycogen biosynthesis II (from UDP-D-Glucose); starch biosynthesis

Protein:
- Oryctolagus cuniculus, Rattus norvegicus, Saccharomyces cerevisiae, Homo sapiens, Phymatotrichopsis omnivora, Bos taurus, Neurospora crassa, Dictyostelium discoideum, Sus scrofa, Mus musculus, Mammalia, Pyrococcus abyssi, Cricetulus griseus, Crassostrea gigas, Pyrococcus furiosus, Equus caballus, Crypthecodinium cohnii, Trichomonas vaginalis, Trichomonas vaginalis ATCC PRA-98 [Pitcher 1988, Leloir 1962, Westphal 1992, Sangan 1991, Carabaza 1990, Dickey-Dunkirk 1985, Camici 1984, Mitchell 1981, Brown 1986, Rasmussen 1985, Schlender 1982, Plesner 1976, Solling 1979, Takahara 1978, Solling 1977, Saunders 1977, Nimmo 1976, Killilea 1976, Huang 1976, Nakai 1975, Passonneau 1975, Huang 1974, McVerry 1974, Thomas 1973, Schlender 1973]
- further papers [Moses 1972, Thomas 1968, Cid 2000, Crook 1995, Jensen 2000, Jiao 1999, Parker 2003, Pederson 2000, Pugazhenthi 1995, Williamson 1996, Horcajada 2003, Higuita 2004, Higuita 2003, Bacca 2005, Han 2004, Zea 2003, Christ-Roberts 2003, Parker 2004, Skurat 2004, Jensen 2005, Ruzzin 2005, Jensen 2006, Skurat 2006, Fernandez-Novell 2007, Sacchetto 2007]
- further papers [Zea 2005, Horcajada 2006, Taylor 2006, Beckner 2005, Fang 2007, Wu 2007, Cammisotto 2008, Kadotani 2007, Wang 2008, Mandard 2007, Varma 2008a, McCue 2008, Varma 2008b, Kumar 2008, Kuznetsova 2009, Deschamps 2008, Montori-Grau 2009, Freitas 2010, Prats 2009, Ros 2009, Jensen 2011, Diaz 2012, Baskaran 2010, Contreras 2016, Wilson 2017]
- Chinese mitten crab; Eriocheir sinensis [Li 2017]
- Sprague Dawley, rat; Rattus norvegicus [Lavoie 1999, Nuttall 1993, Haverstick 1980]
- diabetic rats; Rattus norvegicus [Pugazhenthi 1995]
- female; Calyptocephallela gayi [Wilson 2007]
- frog; Pelophylax ridibundus [Itarte 1978, Baez 2003]
- glycogen deficient mutant strain and wild-type; Saccharomyces cerevisiae [Peng 1990]
- insulin-resistant; Rattus norvegicus [Coderre 2007]
- male rhesus monkey; Macaca mulatta [Ortmeyer 1997]
- patient with glycogen storage disease type 0; Homo sapiens [Soggia 2010]
- patients with obesity and type 2 diabetes mellitus; Homo sapiens [Hojlund 2009]
- patients with polycystic ovary syndrome; Homo sapiens [Glintborg 2008]
- patients with type 2 diabetes; Homo sapiens [Park 2000]
- rainbow trout; Oncorhynchus mykiss [Lin 1972]
- sea mussel; Mytilus edulis [Cook 1978]
- sheep; Ovis aries [Pugazhenthi 1995]
- snail; Biomphalaria glabrata [Schwartz 1982]
- swine parasite; Ascaris suum [Hannigan 1985]
- tapeworm; Hymenolepis diminuta [Mied 1979]
- wild type; Neurospora crassa, Neurospora crassa FGSC424 [De Paula 2002]
- A8V967; Cyanophora paradoxa [Nielsen 2018]
- A8V967 (A8V967: granule-bound starch synthase); Cyanophora paradoxa [Plancke 2008]
- F2Q6J8; Spodoptera exigua [Tang 2012]
- GYS1 (E0X6R2), GYS2 (E0X6R4) (GYS1 (E0X6R2): GYS1; gene GYS1; GYS2 (E0X6R4): GYS2; gene GYS2); Sus scrofa, Sus scrofa Meishan [Wang 2012]
- GYS1 (P13807) (muscle-specific glycogen synthase GYS1); Homo sapiens [Cameron 2009]
- GYS1 (Q8MJ26); Macaca mulatta [Ortmeyer 2005]

Reaction and mechanism:
- UDP-alpha-D-glucose + [(1->4)-alpha-D-glucosyl]n = UDP + [(1->4)-alpha-D-glucosyl]n+1 (glycogen synthase performs a stepwise SNi-like mechanism, involving the concerted departure of the leaving group and the attack of the incoming nucleophile, via ion-pair intermediate 1,5-anhydro-D-arabino-hex-1-enitol or its tautomeric form, 1,5-anhydro-D-fructose, bound at the catalytic site. Even in the absence of a glucosyl acceptor, glycogen synthase promotes the formation of the cationic intermediate, which, by eliminating the proton of the adjacent C2 carbon atom, yields 1,5-anhydro-D-arabino-hex-1-enitol, overview); Pyrococcus abyssi [Diaz 2012]
- UDP-alpha-D-glucose + [(1->4)-alpha-D-glucosyl]n = UDP + [(1->4)-alpha-D-glucosyl]n+1 (reaction mechanism); Homo sapiens, Bos taurus, Rattus norvegicus [Plesner 1976, Solling 1979, Nakai 1975, McVerry 1974]
- UDP-alpha-D-glucose + [(1->4)-alpha-D-glucosyl]n = UDP + [(1->4)-alpha-D-glucosyl]n+1 reaction mechanism; Dictyostelium discoideum [Saunders 1977]

Natural substrates and products:
- O-GlcNAc has a role in the regulation of glycogen synthase both in normoglycemia and diabetes; Mus musculus [Parker 2004]
- a point mutation in the UDP-glucose diphosphorylase gene results in decreases of UDP-glucose. Chronically low UDP-glucose levels in cells result in inactivation of glycogen synthase, owing to loss of the ability of glycogen synthase to bind UDP-glucose - non-substrate-dependent control of glycogen synthase; Cricetulus griseus [Higuita 2003]
- glycogen synthase 2 is a novel target gene of peroxisome proliferator-activated receptors; Mus musculus [Mandard 2007]
- key enzyme in regulation of glycogen synthesis, controlled by multisite phosphorylation, phosphorylation of Ser640 by DYRK family protein kinases causes strong inactivation of glycogen synthase, functionally important site 3a in glycogen synthase by protein kinases from the DYRK family may be involved in a mechanism for the regulation of glycogen synthesis; Oryctolagus cuniculus [Skurat 2004]
- one mechanism by which peroxisome proliferator-activated receptor-alpha agonist treatment improves whole body insulin sensitivity is by increasing skeletal muscle GS total activity; Macaca mulatta [Ortmeyer 2005]
- UDP-alpha-D-glucose + [(1->4)-alpha-D-glucosyl]n -> UDP + [(1->4)-alpha-D-glucosyl]n+1; Eriocheir sinensis [Li 2017]
- UDP-alpha-D-glucose + [(1->4)-alpha-D-glucosyl]n -> UDP + [(1->4)-alpha-D-glucosyl]n+1 (the enzyme prefers UDP-alpha-D-glucose over ADP-alpha-D-glucose); Cyanophora paradoxa [Nielsen 2018]
- UDP-alpha-D-glucose + [(1->4)-alpha-D-glucosyl]n-[glycogenin] -> UDP + [(1,4)-alpha-D-glucosyl]n+1 + glycogenin; Oryctolagus cuniculus [Pitcher 1988]
- UDP-glucose + (1,4-alpha-D-glucosyl)n -> UDP + (1,4-alpha-D-glucosyl)n+1 (Cyanophora paradoxa synthesizes amylose with a granule-bound starch synthase displaying a preference for UDP-glucose); Cyanophora paradoxa [Plancke 2008]
- UDP-glucose + [(1->4)-alpha-D-glucosyl]n -> UDP + [(1->4)-alpha-D-glucosyl]n+1; Spodoptera exigua, Pyrococcus abyssi, Sus scrofa, Sus scrofa Meishan, Saccharomyces cerevisiae [Tang 2012, Diaz 2012, Wang 2012, Baskaran 2010]
- UDP-glucose + glycogen -> glycogen + UDP; Oryctolagus cuniculus, Rattus norvegicus, Saccharomyces cerevisiae, Homo sapiens, Ascaris suum, Bos taurus, Biomphalaria glabrata, Hymenolepis diminuta, Mytilus edulis, Pelophylax ridibundus, Neurospora crassa, Dictyostelium discoideum, Sus scrofa, Oncorhynchus mykiss, Mus musculus, Macaca mulatta, Neurospora crassa FGSC424, Mammalia, Ovis aries [Pitcher 1988, Leloir 1962, Westphal 1992, Peng 1990, Carabaza 1990, Hannigan 1985, Dickey-Dunkirk 1985, Camici 1984, Mitchell 1981, Brown 1986, Rasmussen 1985, Schwartz 1982, Schlender 1982, Mied 1979, Cook 1978, Plesner 1976, Solling 1979, Itarte 1978, Takahara 1978, Solling 1977, Saunders 1977, Nimmo 1976, Killilea 1976, Huang 1976, Nakai 1975]
- UDP-glucose + glycogen -> glycogen + UDP; further papers [Passonneau 1975, Huang 1974, McVerry 1974, Thomas 1973, Schlender 1973, Moses 1972, Lin 1972, Thomas 1968, Jensen 2000, Lavoie 1999, Nuttall 1993, Ortmeyer 1997, De Paula 2002, Pugazhenthi 1995, Williamson 1996]
- UDP-glucose + glycogen -> glycogen + UDP (glycogen production); Phymatotrichopsis omnivora, Rattus norvegicus [Sangan 1991, Haverstick 1980]
- UDP-glucose + glycogen -> glycogen + UDP (important role in initial stages of glycogen biogenesis); Homo sapiens [Jiao 1999]
- UDP-glucose + glycogen -> UDP + ?; Trichomonas vaginalis, Trichomonas vaginalis ATCC PRA-98 [Wilson 2017]
- UDP-glucose + glycogen -> UDP + glycogen (glucose starvation results in UDP-glucose deficiency and inactivation of glycogen synthase); Cricetulus griseus [Higuita 2004]
- UDP-glucose + glycogen -> UDP + glycogen (increased insulin receptor signaling and glycogen synthase activity contribute to the synergistic effect of exercise on insulin action); Homo sapiens [Christ-Roberts 2003]

References:
[Pitcher 1988] Pitcher, J.; Smythe, C.; Cohen, P. Glycogenin is the priming glucosyltransferase required for the initiation of glycogen biogenesis in rabbit skeletal muscle (1988), Eur. J. Biochem., 176, 391-395.
[Leloir 1962] Leloir, L.F.; Cardini, C.E. UDPG-glycogen transglucosylase (1962), The Enzymes, 2nd Ed. (Boyer, P. D. , Lardy, H. , Myrbäck, K. , eds. ), 6, 317-326.
[Westphal 1992] Westphal, S.A.; Nuttall, F.Q. Comparative characterization of human and rat liver glycogen synthase (1992), Arch. Biochem. Biophys., 292, 479-486.
[Sangan 1991] Sangan, P.; Gunasekaran, M. Purification and properties of glycogen synthase from Phymatotrichum omnivorum (1991), Mycologia, 83, 669-673.
[Peng 1990] Peng, Z.Y.; Trumbly, R.J.; Reimann, E.M. Purification and characterization of glycogen synthase from a glycogen-deficient strain of Saccharomyces cerevisiae (1990), J. Biol. Chem., 265, 13871-13877.
[Carabaza 1990] Carabaza, A.; Arino, J.; Fox, J.W.; Villar-Palasi, C.; Guinovart, J.J. Purification, characterization and partial amino acid sequence of glycogen synthase from Saccharomyces cerevisiae (1990), Biochem. J., 268, 401-407.
[Hannigan 1985] Hannigan, L.L.; Donahue, M.J.; Masaracchia, R.A. Comparative purification and characterization of invertebrate muscle glycogen synthase from the porcine parasite Ascaris suum (1985), J. Biol. Chem., 260, 16099-16105.
[Dickey-Dunkirk 1985] Dickey-Dunkirk, S.; Killilea, S.D. Purification of bovine heart glycogen synthase (1985), Anal. Biochem., 146, 199-205.
[Camici 1984] Camici, M.; DePaoli-Roach, A.A.; Roach, P.J. Rabbit liver glycogen synthase. Purification and comparison of the properties of glucose-6-P-dependent and glucose-6-P-independent forms of the enzyme (1984), J. Biol. Chem., 259, 3429-3434.
[Mitchell 1981] Mitchell, J.W.; Thomas, J.A. Phosphorylation of bovine heart glycogen synthase by two protein kinases. Kinetic properties of phosphorylated forms of the enzyme (1981), J. Biol. Chem., 256, 6160-6169.
[Brown 1986] Brown, D.F.; Hegazy, M.; Reimann, E.M. Kinetic properties of glycogen synthase from skeletal muscle after phosphorylation by glycogen synthase kinase 4 (1986), Biochem. Biophys. Res. Commun., 134, 1129-1135.
[Rasmussen 1985] Rasmussen, L.H.; Pedersen, K.M.; Juhl, H. Purification and properties of glycogen synthase I from bovine polymorphonuclear leucocytes (1985), Biochimie, 67, 615-623.
[Schwartz 1982] Schwartz, C.F.W.; Carter, C.E. Properties of glycogen synthase and phosphorylase from Biomphalaria glabrata (mollusca) (1982), J. Parasitol., 68, 228-235.
[Schlender 1982] Schlender, K.K.; Doster, C.M. Purification and some regulatory properties of glycogen synthase I from rabbit renal medulla (1982), Comp. Biochem. Physiol. B, 71, 423-430.
[Mied 1979] Mied, P.A.; Bueding, E. Glycogen synthase Hymenolepis diminuta. I. Allosteric activation and inhibition (1979), J. Parasitol., 65, 14-24.
[Cook 1978] Cook, P.A.; Gabbot, P.A. Glycogen synthetase in the sea mussel Mytilus edulis L. I. Purification, interconversion and kinetic properties of the I and D forms (1978), Comp. Biochem. Physiol. B, 60, 419-421.
[Plesner 1976] Plesner, L.; Plesner, I.; Esmann, V. Purification and steady state kinetic mechanism of glycogen synthase-D from human polymorpho-nuclear leukocytes (1976), Mol. Cell. Biochem., 12, 45-61.
[Solling 1979] Solling, H. Studies on the allosteric properties of glycogen synthase I (1979), Eur. J. Biochem., 94, 231-242.
[Itarte 1978] Itarte, E.; Castineiras, M.J.; Guinovart, J.J.; Prerz, M.R. Interconversion and characterization of D and I forms of glycogen synthase from frog muscle (1978), Biochim. Biophys. Acta, 524, 305-315.
[Takahara 1978] Takahara, H.; Matsuda, K. Biosynthesis of glycogen in Neurospora crassa. Purification and properties of the UDPglucose:glycogen 4-alpha-glucosyltransferase (1978), Biochim. Biophys. Acta, 522, 363-374.
[Solling 1977] Solling, H.; Esmann, V. Purification and properties of glycogen synthase I from human leukocytes (1977), Eur. J. Biochem., 81, 119-128.
[Saunders 1977] Saunders, D.A.; Wright, B.E. Characterization of glucose-6-phosphate-dependent glycogen synthase from Dictyostelium discoideum (1977), J. Gen. Microbiol., 100, 89-97.
[Nimmo 1976] Nimmo, H.G.; Proud, C.G.; Cohen, P. The purification and properties of rabbit skeletal muscle glycogen synthase (1976), Eur. J. Biochem., 68, 21-30.
[Killilea 1976] Killilea, S.D.; Whelan, W.J. Purification and properties of rabbit-liver glycogen synthase (1976), Biochemistry, 15, 1349-1356.
[Huang 1976] Huang, K.P.; Robinson, J.C. Purification and properties of the glucose-6-phosphate-dependent form of human placental glycogen synthase (1976), Arch. Biochem. Biophys., 175, 583-589.
[Nakai 1975] Nakai, C.; Thomas, J.A. Effects of magnesium on the kinetic properties of bovine heart glycogen synthase D (1975), J. Biol. Chem., 250, 4081-4086.
[Passonneau 1975] Passonneau, J.V.; Schwartz, J.P.; Rottenberg, D.A. The partial purification and properties of pig brain glycogen synthase (1975), J. Biol. Chem., 250, 2287-2292.
[Huang 1974] Huang, K.P.; Cabib, E. Yeast glycogen synthetase in the glucose 6-phosphate-dependent form. I. Purification and properties (1974), J. Biol. Chem., 249, 3851-3857.
[McVerry 1974] McVerry, P.H.; Kim, K.H. Purification and kinetic mechanism of rat liver glycogen synthase (1974), Biochemistry, 13, 3505-3511.
[Thomas 1973] Thomas, J.A.; Larner, J. Purification and properties of glycogen synthase I from bovine heart: two kinetic forms (1973), Biochim. Biophys. Acta, 293, 62-72.
[Schlender 1973] Schlender, K.K.; Larner, J. Purification and properties of glycogen synthase I from skeletal muscle: two kinetic forms (1973), Biochim. Biophys. Acta, 293, 73-83.
[Moses 1972] Moses, S.W.; Bashan, N.; Gutman, A. Properties of glycogen synthetase in erythrocytes (1972), Eur. J. Biochem., 30, 205-210.
[Lin 1972] Lin, D.C.; Segal, H.L.; Massaro, E.J. Purification and properties of glycogen synthetase from trout liver (1972), Biochemistry, 11, 4466-4471.
[Thomas 1968] Thomas, J.A.; Schlender, K.K.; Larner, J.A. A rapid filter paper assay for UDPglucose-glycogen glucosyltransferase, including an improved biosynthesis of UDP-14C-glucose (1968), Anal. Biochem., 25, 486-499.
[Baez 2003] Baez, M.; Preller, A.; Ureta, T. Frog oocyte glycogen synthase: enzyme regulation under in vitro and in vivo conditions (2003), Arch. Biochem. Biophys., 413, 9-16.
[Cid 2000] Cid, E.; Gomis, R.R.; Geremia, R.A.; Guinovart, J.J.; Ferrer, J.C. Identification of two essential glutamic acid residues in glycogen synthase (2000), J. Biol. Chem., 275, 33614-33621.
[Crook 1995] Crook, E.D.; Zhou, J.; Daniels, M.; Neidigh, J.L.; McClain, D.A. Regulation of glycogen synthase by glucose, glucosamine, and glutamine:fructose-6-phosphate amidotransferase (1995), Diabetes, 44, 314-320.
[Jensen 2000] Jensen, T.C.; Crosson, S.M.; Kartha, P.M.; Brady, M.J. Specific desensitization of glycogen synthase activation by insulin in 3T3-L1 adipocytes. Connection between enzymatic activation and subcellular localization (2000), J. Biol. Chem., 275, 40148-40154.
[Jiao 1999] Jiao, Y.; Shashkina, E.; Shashkin, P.; Hansson, A.; Katz, A. Manganese sulfate-dependent glycosylation of endogenous glycoproteins in human skeletal muscle is catalyzed by a nonglucose 6-P-dependent glycogen synthase and not glycogenin (1999), Biochim. Biophys. Acta, 1427, 1-12.
[Lavoie 1999] Lavoie, L.; Band, C.J.; Kong, M.; Bergeron, J.J.; Posner, B.I. Regulation of glycogen synthase in rat hepatocytes. Evidence for multiple signaling pathways (1999), J. Biol. Chem., 274, 28279-28285.
[Nuttall 1993] Nuttall, F.Q.; Gannon, M.C. Allosteric regulation of glycogen synthase in liver. A physiological dilemma (1993), J. Biol. Chem., 268, 13286-13290.
[Ortmeyer 1997] Ortmeyer, H.K.; Bodkin, N.L.; Hansen, B.C. Insulin regulates liver glycogen synthase and glycogen phosphorylase activity reciprocally in rhesus monkeys (1997), Am. J. Physiol., 272, E133-138.
[Park 2000] Park, K.S.; Ciaraldi, T.P.; Carter, L.; Mudaliar, S.; Nikoulina, S.E.; Webster, N.J.G.; Henry, R.R. Induction of insulin resistance in human skeletal muscle cells by downregulation of glycogen synthase protein expression (2000), Metab. Clin. Exp., 49, 962-968.
[Parker 2003] Parker, G.J.; Lund, K.C.; Taylor, R.P.; McClain, D.A. Insulin resistance of glycogen synthase mediated by o-linked N-acetylglucosamine (2003), J. Biol. Chem., 278, 10022-10027.
[De Paula 2002] De Paula, R.; Azzariti de Pinho, C.; Terenzi, H.F.; Bertolini, M.C. Molecular and biochemical characterization of the Neurospora crassa glycogen synthase encoded by the gsn cDNA (2002), Mol. Genet. Genomics, 267, 241-253.
[Pederson 2000] Pederson, B.A.; Cheng, C.; Wilson, W.A.; Roach, P.J. Regulation of glycogen synthase. Identification of residues involved in regulation by the allosteric ligand glucose-6-P and by phosphorylation (2000), J. Biol. Chem., 275, 27753-27761.
[Pugazhenthi 1995] Pugazhenthi, S.; Khandelwal, R.L. Regulation of glycogen synthase activation in isolated hepatocytes (1995), Mol. Cell. Biochem., 149-150, 95-101.
[Williamson 1996] Williamson, B.D.; Favis, R.; Brickey, D.A.; Rutherford, C.L. Isolation and characterization of glycogen synthase in Dictyostelium discoideum (1996), Dev. Genet., 19, 350-364.
[Haverstick 1980] Haverstick, D.M.; Gold, A.H. Comparative catalytic properties of liver glycogen synthases from adult and newborn rats (1980), J. Biol. Chem., 255, 1351-1357.
[Horcajada 2003] Horcajada, C.; Cid, E.; Guinovart, J.J.; Verdaguer, N.; Ferrer, J.C. Crystallization and preliminary X-ray analysis of the glycogen synthase from Pyrococcus abyssi (2003), Acta Crystallogr. Sect. D, 59, 2322-2324.
[Higuita 2004] Higuita, J.C.; Thelestam, M.; Katz, A. Glucose starvation results in UDP-glucose deficiency and inactivation of glycogen synthase (2004), Arch. Biochem. Biophys., 425, 242-248.
[Higuita 2003] Higuita, J.C.; Alape-Giron, A.; Thelestam, M.; Katz, A. A point mutation in the UDP-glucose pyrophosphorylase gene results in decreases of UDP-glucose and inactivation of glycogen synthase (2003), Biochem. J., 370, 995-1001.
[Bacca 2005] Bacca, H.; Huvet, A.; Fabioux, C.; Daniel, J.Y.; Delaporte, M.; Pouvreau, S.; Van Wormhoudt, A.; Moal, J. Molecular cloning and seasonal expression of oyster glycogen phosphorylase and glycogen synthase genes (2005), Comp. Biochem. Physiol. B, 140B, 635-646.
[Han 2004] Han, S.I.; Studer, E.; Gupta, S.; Fang, Y.; Qiao, L.; Li, W.; Grant, S.; Hylemon, P.B.; Dent, P. Bile acids enhance the activity of the insulin receptor and glycogen synthase in primary rodent hepatocytes (2004), Hepatology, 39, 456-463.
[Zea 2003] Zea, C.J.; MacDonell, S.W.; Pohl, N.L. Discovery of the archaeal chemical link between glycogen (starch) synthase families using a new mass spectrometry assay (2003), J. Am. Chem. Soc., 125, 13666-13667.
[Christ-Roberts 2003] Christ-Roberts, C.Y.; Pratipanawatr, T.; Pratipanawatr, W.; Berria, R.; Belfort, R.; Mandarino, L.J. Increased insulin receptor signaling and glycogen synthase activity contribute to the synergistic effect of exercise on insulin action (2003), J. Appl. Physiol., 95, 2519-2529.
[Parker 2004] Parker, G.; Taylor, R.; Jones, D.; McClain, D. Hyperglycemia and inhibition of glycogen synthase in streptozotocin-treated mice. Role of O-linked N-acetylglucosamine (2004), J. Biol. Chem., 279, 20636-20642.
[Skurat 2004] Skurat, A.V.; Dietrich, A.D. Phosphorylation of Ser640 in muscle glycogen synthase by DYRK family protein kinases (2004), J. Biol. Chem., 279, 2490-2498.
[Jensen 2005] Jensen, J.; Ruzzin, J.; Jebens, E.; Brennesvik, E.O.; Knardahl, S. Improved insulin-stimulated glucose uptake and glycogen synthase activation in rat skeletal muscles after adrenaline infusion: role of glycogen content and PKB phosphorylation (2005), Acta Physiol. Scand., 184, 121-130.
[Ruzzin 2005] Ruzzin, J.; Jensen, J. Contraction activates glucose uptake and glycogen synthase normally in muscles from dexamethasone-treated rats (2005), Am. J. Physiol. Endocrinol. Metab., 289, E241-E250.
[Jensen 2006] Jensen, J.; Jebens, E.; Brennesvik, E.O.; Ruzzin, J.; Soos, M.A.; Engebretsen, E.M.; ORahilly, S.; Whitehead, J.P. Muscle glycogen inharmoniously regulates glycogen synthase activity, glucose uptake, and proximal insulin signaling (2006), Am. J. Physiol. Endocrinol. Metab., 290, E154-E162.
[Ortmeyer 2005] Ortmeyer, H.K.; Adall, Y.; Marciani, K.R.; Katsiaras, A.; Ryan, A.S.; Bodkin, N.L.; Hansen, B.C. Skeletal muscle glycogen synthase subcellular localization: effects of insulin and PPAR-alpha agonist (K-111) administration in rhesus monkeys (2005), Am. J. Physiol. Regul. Integr. Comp. Physiol., 288, R1509-R1517.
[Skurat 2006] Skurat, A.V.; Dietrich, A.D.; Roach, P.J. Interaction between glycogenin and glycogen synthase (2006), Arch. Biochem. Biophys., 456, 93-97.
[Fernandez-Novell 2007] Fernandez-Novell, J.M.; Rodriguez-Gil, J.E.; Barbera, A.; Guinovart, J.J. Lithium ions increase hepatic glycogen synthase stability through a proteasome-related mechanism (2007), Arch. Biochem. Biophys., 457, 29-34.
[Sacchetto 2007] Sacchetto, R.; Bovo, E.; Salviati, L.; Damiani, E.; Margreth, A. Glycogen synthase binds to sarcoplasmic reticulum and is phosphorylated by CaMKII in fast-twitch skeletal muscle (2007), Arch. Biochem. Biophys., 459, 115-121.
[Zea 2005] Zea, C.J.; Pohl, N.L. Unusual sugar nucleotide recognition elements of mesophilic vs. thermophilic glycogen synthases (2005), Biopolymers, 79, 106-113.
[Horcajada 2006] Horcajada, C.; Guinovart, J.J.; Fita, I.; Ferrer, J.C. Crystal structure of an archaeal glycogen synthase: insights into oligomerization and substrate binding of eukaryotic glycogen synthases (2006), J. Biol. Chem., 281, 2923-2931.
[Taylor 2006] Taylor, A.J.; Ye, J.M.; Schmitz-Peiffer, C. Inhibition of glycogen synthesis by increased lipid availability is associated with subcellular redistribution of glycogen synthase (2006), J. Endocrinol., 188, 11-23.
[Beckner 2005] Beckner, M.E.; Gobbel, G.T.; Abounader, R.; Burovic, F.; Agostino, N.R.; Laterra, J.; Pollack, I.F. Glycolytic glioma cells with active glycogen synthase are sensitive to PTEN and inhibitors of PI3K and gluconeogenesis (2005), Lab. Invest., 85, 1457-1470.
[Fang 2007] Fang, Y.; Studer, E.; Mitchell, C.; Grant, S.; Pandak, W.M.; Hylemon, P.B.; Dent, P. Conjugated bile acids regulate hepatocyte glycogen synthase activity in vitro and in vivo via Galphai signaling (2007), Mol. Pharmacol., 71, 1122-1128.
[Wu 2007] Wu, Y.; Wang, H.; Brautigan, D.L.; Liu, Z. Activation of glycogen synthase in myocardium induced by intermittent hypoxia is much lower in fasted than in fed rats (2007), Am. J. Physiol., 292, E469-E475.
[Cammisotto 2008] Cammisotto, P.G.; Londono, I.; Gingras, D.; Bendayan, M. Control of glycogen synthase through ADIPOR1-AMPK pathway in renal distal tubules of normal and diabetic rats (2008), Am. J. Physiol. Renal Physiol., 294, F881-F889.
[Coderre 2007] Coderre, L.; Vallega, G.A.; Pilch, P.F.; Chipkin, S.R. Regulation of glycogen concentration and glycogen synthase activity in skeletal muscle of insulin-resistant rats (2007), Arch. Biochem. Biophys., 464, 144-150.
[Kadotani 2007] Kadotani, A.; Fujimura, M.; Nakamura, T.; Ohyama, S.; Harada, N.; Maruki, H.; Tamai, Y.; Kanatani, A.; Eiki, J.; Nagata, Y. Metabolic impact of overexpression of liver glycogen synthase with serine-to-alanine substitutions in rat primary hepatocytes (2007), Arch. Biochem. Biophys., 466, 283-289.
[Wang 2008] Wang, H.M.; Mehta, S.; Bansode, R.; Huang, W.; Mehta, K.D. AICAR positively regulate glycogen synthase activity and LDL receptor expression through Raf-1/MEK/p42/44MAPK/p90RSK/GSK-3 signaling cascade (2008), Biochem. Pharmacol., 75, 457-467.
[Mandard 2007] Mandard, S.; Stienstra, R.; Escher, P.; Tan, N.S.; Kim, I.; Gonzalez, F.J.; Wahli, W.; Desvergne, B.; Mueller, M.; Kersten, S. Glycogen synthase 2 is a novel target gene of peroxisome proliferator-activated receptors (2007), Cell. Mol. Life Sci., 64, 1145-1157.
[Wilson 2007] Wilson, C.A.; Preller, A.; Valenzuela, M.A.; Ureta, T. Measurement of glycogen synthase activity in crude extracts by CE (2007), Electrophoresis, 28, 2888-2892.
[Plancke 2008] Plancke, C.; Colleoni, C.; Deschamps, P.; Dauvillee, D.; Nakamura, Y.; Haebel, S.; Ritte, G.; Steup, M.; Buleon, A.; Putaux, J.L.; Dupeyre, D.; dHulst, C.; Ral, J.P.; Loeffelhardt, W.; Ball, S.G. Pathway of cytosolic starch synthesis in the model glaucophyte Cyanophora paradoxa (2008), Eukaryot. Cell, 7, 247-257.
[Varma 2008a] Varma, S.; Shrivastav, A.; Changela, S.; Khandelwal, R.L. Long-term effects of rapamycin treatment on insulin mediated phosphorylation of Akt/PKB and glycogen synthase activity (2008), Exp. Cell Res., 314, 1281-1291.
[McCue 2008] McCue, M.E.; Valberg, S.J.; Miller, M.B.; Wade, C.; DiMauro, S.; Akman, H.O.; Mickelson, J.R. Glycogen synthase (GYS1) mutation causes a novel skeletal muscle glycogenosis (2008), Genomics, 91, 458-466.
[Varma 2008b] Varma, S.; Khandelwal, R.L. Overexpression of Akt1 upregulates glycogen synthase activity and phosphorylation of mTOR in IRS-1 knockdown HepG2 cells (2008), J. Cell. Biochem., 103, 1424-1437.
[Kumar 2008] Kumar, A.; Harris, T.E.; Keller, S.R.; Choi, K.M.; Magnuson, M.A.; Lawrence, J.C. Muscle-specific deletion of rictor impairs insulin-stimulated glucose transport and enhances Basal glycogen synthase activity (2008), Mol. Cell. Biol., 28, 61-70.
[Kuznetsova 2009] Kuznetsova, L.; Chistyakova, O. The regulation of glucose-6-phosphate dehydrogenase and glycogen synthase activities by peptides of insulin superfamily in myometrium of pregnant women and its impairments in different types of diabetes mellitus (2009), Biochemistry, 3, 311-316.
[Soggia 2010] Soggia, A.P.; Correa-Giannella, M.L.; Fortes, M.A.; Luna, A.M.; Pereira, M.A. A novel mutation in the glycogen synthase 2 gene in a child with glycogen storage disease type 0 (2010), BMC Med. Genet., 11, 003.
[Deschamps 2008] Deschamps, P.; Guillebeault, D.; Devassine, J.; Dauvillee, D.; Haebel, S.; Steup, M.; Buleon, A.; Putaux, J.L.; Slomianny, M.C.; Colleoni, C.; Devin, A.; Plancke, C.; Tomavo, S.; Derelle, E.; Moreau, H.; Ball, S. The heterotrophic dinoflagellate Crypthecodinium cohnii defines a model genetic system to investigate cytoplasmic starch synthesis (2008), Eukaryot. Cell, 7, 872-880.
[Montori-Grau 2009] Montori-Grau, M.; Minor, R.; Lerin, C.; Allard, J.; Garcia-Martinez, C.; de Cabo, R.; Gomez-Foix, A.M. Effects of aging and calorie restriction on rat skeletal muscle glycogen synthase and glycogen phosphorylase (2009), Exp. Gerontol., 44, 426-433.
[Freitas 2010] Freitas, F.Z.; de Paula, R.M.; Barbosa, L.C.; Terenzi, H.F.; Bertolini, M.C. cAMP signaling pathway controls glycogen metabolism in Neurospora crassa by regulating the glycogen synthase gene expression and phosphorylation (2010), Fungal Genet. Biol., 47, 43-52.
[Prats 2009] Prats, C.; Helge, J.W.; Nordby, P.; Qvortrup, K.; Ploug, T.; Dela, F.; Wojtaszewski, J.F. Dual regulation of muscle glycogen synthase during exercise by activation and compartmentalization (2009), J. Biol. Chem., 284, 15692-15700.
[Ros 2009] Ros, S.; Garcia-Rocha, M.; Dominguez, J.; Ferrer, J.C.; Guinovart, J.J. Control of liver glycogen synthase activity and intracellular distribution by phosphorylation (2009), J. Biol. Chem., 284, 6370-6378.
[Glintborg 2008] Glintborg, D.; Hojlund, K.; Andersen, N.R.; Hansen, B.F.; Beck-Nielsen, H.; Wojtaszewski, J.F. Impaired insulin activation and dephosphorylation of glycogen synthase in skeletal muscle of women with polycystic ovary syndrome is reversed by pioglitazone treatment (2008), J. Clin. Endocrinol. Metab., 93, 3618-3626.
[Hojlund 2009] Hojlund, K.; Birk, J.B.; Klein, D.K.; Levin, K.; Rose, A.J.; Hansen, B.F.; Nielsen, J.N.; Beck-Nielsen, H.; Wojtaszewski, J.F. Dysregulation of glycogen synthase COOH- and NH2-terminal phosphorylation by insulin in obesity and type 2 diabetes mellitus (2009), J. Clin. Endocrinol. Metab., 94, 4547-4556.
[Jensen 2011] Jensen, J.; Ruge, T.; Lai, Y.C.; Svensson, M.K.; Eriksson, J.W. Effects of adrenaline on whole-body glucose metabolism and insulin-mediated regulation of glycogen synthase and PKB phosphorylation in human skeletal muscle (2011), Metab. Clin. Exp., 60, 215-226.
[Cameron 2009] Cameron, J.M.; Levandovskiy, V.; MacKay, N.; Utgikar, R.; Ackerley, C.; Chiasson, D.; Halliday, W.; Raiman, J.; Robinson, B.H. Identification of a novel mutation in GYS1 (muscle-specific glycogen synthase) resulting in sudden cardiac death, that is diagnosable from skin fibroblasts (2009), Mol. Genet. Metab., 98, 378-382.
[Tang 2012] Tang, B.; Xu, Q.; Zou, Q.; Fang, Q.; Wang, S.; Ye, G. Sequencing and characterization of glycogen synthase and glycogen phosphorylase genes from Spodoptera exigua and analysis of their function in starvation and excessive sugar intake (2012), Arch. Insect Biochem. Physiol., 80, 42-62.
[Diaz 2012] Diaz, A.; Diaz-Lobo, M.; Grados, E.; Guinovart, J.J.; Fita, I.; Ferrer, J.C. Lyase activity of glycogen synthase: is an elimination/addition mechanism a possible reaction pathway for retaining glycosyltransferases? (2012), IUBMB Life, 64, 649-658.
[Wang 2012] Wang, L.; Xiong, Y.; Zuo, B.; Lei, M.; Ren, Z.; Xu, D. Molecular and functional characterization of glycogen synthase in the porcine satellite cells under insulin treatment (2012), Mol. Cell. Biochem., 360, 169-180.
[Baskaran 2010] Baskaran, S.; Roach, P.J.; DePaoli-Roach, A.A.; Hurley, T.D. Structural basis for glucose-6-phosphate activation of glycogen synthase (2010), Proc. Natl. Acad. Sci. USA, 107, 17563-17568.
[Contreras 2016] Contreras, C.J.; Segvich, D.M.; Mahalingan, K.; Chikwana, V.M.; Kirley, T.L.; Hurley, T.D.; DePaoli-Roach, A.A.; Roach, P.J. Incorporation of phosphate into glycogen by glycogen synthase (2016), Arch. Biochem. Biophys., 597, 21-29 .
[Wilson 2017] Wilson, W.A.; Pradhan, P.; Madhan, N.; Gist, G.C.; Brittingham, A. Glycogen synthase from the parabasalian parasite Trichomonas vaginalis An unusual member of the starch/glycogen synthase family (2017), Biochimie, 138, 90-101 .
[Li 2017] Li, R.; Zhu, L.N.; Ren, L.Q.; Weng, J.Y.; Sun, J.S. Molecular cloning and characterization of glycogen synthase in Eriocheir sinensis (2017), Comp. Biochem. Physiol. B, 214, 47-56 .
[Nielsen 2018] Nielsen, M.M.; Ruzanski, C.; Krucewicz, K.; Striebeck, A.; Cenci, U.; Ball, S.G.; Palcic, M.M.; Cuesta-Seijo, J.A. Crystal structures of the catalytic domain of Arabidopsis thaliana starch synthase IV, of granule bound starch synthase from CLg1 and of granule bound starch synthase I of Cyanophora paradoxa illustrate substrate recognition in starch synthases (2018), Front. Plant Sci., 9, 1138 .